Activation of LXRs by oxysterols
KEGG network element N01781, Homo sapiens
Type: Reference

Definition
Cholesterol -- CH25H -> 25HC -> LXR => TGFB1,ABCA1,ALOX15,MERTK

Steps
(1) Cholesterol is converted or moved to 25HC (25-Hydroxycholesterol) by CH25H.
(2) 25HC activates LXR (NR1H3).
(3) LXR induces expression of TGFB1,ABCA1,ALOX15,MERTK.

Metabolites
  Cholesterol (C00187)
  25-Hydroxycholesterol (C15519)

Genes
  CH25H; cholesterol 25-hydroxylase (GeneID 9023)
  NR1H3; nuclear receptor subfamily 1 group H member 3 (GeneID 10062)
  TGFB1; transforming growth factor beta 1 (GeneID 7040)
  ABCA1; ATP binding cassette subfamily A member 1 (GeneID 19)
  ALOX15; arachidonate 15-lipoxygenase (GeneID 246)
  MERTK; MER proto-oncogene, tyrosine kinase (GeneID 10461)

Network maps
  Efferocytosis (nt06535)

Pathways
  Efferocytosis (hsa04148)

References
  Madenspacher JH et al. Cholesterol 25-hydroxylase promotes efferocytosis and resolution of lung inflammation. JCI Insight 5:137189 (2020) doi:10.1172/jci.insight.137189
  Mota AC et al. Lysosome-Dependent LXR and PPARdelta Activation Upon Efferocytosis in Human Macrophages. Front Immunol 12:637778 (2021) doi:10.3389/fimmu.2021.637778
  Zhang J et al. Mechanisms of efferocytosis in determining inflammation resolution: Therapeutic potential and the association with cardiovascular disease. Br J Pharmacol 179:5151-5171 (2022) doi:10.1111/bph.15939
  Snodgrass RG et al. Efferocytosis potentiates the expression of arachidonate 15-lipoxygenase (ALOX15) in alternatively activated human macrophages through LXR activation. Cell Death Differ 28:1301-1316 (2021) doi:10.1038/s41418-020-00652-4
